MicroRNAs Regulate Cell Cycle and Cell Death Pathways in Glioblastoma
MicroRNAs Regulate Cell Cycle and Cell Death Pathways in Glioblastoma. Isra Saif Eldin Eisa Sati, et al. Int J Mol Sci. 2021 Dec;22(24):13550. PMC8705881, F1

A diagram of miRNAs associated with major altered pathways reported in GBM development, including the P53 pathway, RB pathway, and P13K pathway. The function and the interaction of these miRNAs are based on their mechanistic studies following their baseline expression in GBM cells and tissue. An arrow (→) out of any miRNA represents a direct activation towards a targeted gene. For example, in the nucleus, it is reported that miR-126 targets P53, and an increase in miR-128 expression leads to an increase in the expression level of P53. Conversely, the symbol (⊢) represents an inhibition by miRNA towards a targeted gene. For example, an up-regulated expression of miR-34a leads to an inhibition in the expression of cyclin D gene. Figure created with BioRender.com.

Automatic matches of the figure's words to Homo sapiens gene names (unchecked): IRS2, GRB2, MTOR, EGFR, PTEN, STAT3, MGMT, MDM2, SLC31A1, MMP9, CDK6, CDK4
